Receptor: IL17RA+IL17RE
Organism: Homo sapiens

Ligands in cell-cell communication lists:
IL17C (Interleukin-17C): listed by CellChatDB (via LIANA), CellChatDB v2, CellPhoneDB (via LIANA), CellPhoneDB v5, Cellinker (via LIANA), ICELLNET (via LIANA), ICELLNET v2, LIANA consensus, OmniPath ligrecextra; IL17 signalling; secreted signaling; KEGG: hsa04060; Signaling by Interleukin; ligand-receptor; Cytokine: IL17 family; PMID 24011563, 25204502